Equation: 4-coumaroyl-CoA + malonyl-CoA + H2O + H(+) = 4-hydroxybenzalacetone + 2 CO2 + 2 CoA
Left side:
- 4-coumaroyl-CoA [4-coumaroyl-CoA(4−)]: CHEBI:57355; formula C30H38N7O18P3S, charge -4; SMILES CC(C)(COP(=O)([O-])OP(=O)([O-])OC[C@H]1O[C@@H](n2cnc3c(N)ncnc32)[C@H](O)[C@@H]1OP(=O)([O-])[O-])[C@@H](O)C(=O)NCCC(=O)NCCSC(=O)C=Cc1ccc(O)cc1
- malonyl-CoA [malonyl-CoA(5−)]: CHEBI:57384; formula C24H33N7O19P3S, charge -5; SMILES CC(C)(COP(=O)([O-])OP(=O)([O-])OC[C@H]1O[C@@H](n2cnc3c(N)ncnc32)[C@H](O)[C@@H]1OP(=O)([O-])[O-])[C@@H](O)C(=O)NCCC(=O)NCCSC(=O)CC(=O)[O-]
- H2O [water]: CHEBI:15377; formula H2O, charge 0; SMILES O
- H(+) [hydron]: CHEBI:15378; formula H, charge 1; SMILES [H+]
Right side:
- 4-hydroxybenzalacetone [p-hydroxyphenylbut-3-ene-2-one]: CHEBI:68636; formula C10H10O2, charge 0; SMILES CC(=O)C=Cc1ccc(O)cc1
- 2 x CO2 [carbon dioxide]: CHEBI:16526; formula CO2, charge 0; SMILES O=C=O
- 2 x CoA [coenzyme A(4−)]: CHEBI:57287; formula C21H32N7O16P3S, charge -4; SMILES CC(C)(COP(=O)([O-])OP(=O)([O-])OC[C@H]1O[C@@H](n2cnc3c(N)ncnc32)[C@H](O)[C@@H]1OP(=O)([O-])[O-])[C@@H](O)C(=O)NCCC(=O)NCCS
Reaction SMILES (left to right): CC(C)(COP(=O)([O-])OP(=O)([O-])OC[C@H]1O[C@@H](N2C=NC3=C2N=CN=C3N)[C@H](O)[C@@H]1OP(=O)([O-])[O-])[C@@H](O)C(=O)NCCC(=O)NCCSC(=O)C=CC1=CC=C(O)C=C1.CC(C)(COP(=O)([O-])OP(=O)([O-])OC[C@H]1O[C@@H](N2C=NC3=C2N=CN=C3N)[C@H](O)[C@@H]1OP(=O)([O-])[O-])[C@@H](O)C(=O)NCCC(=O)NCCSC(=O)CC(=O)[O-].[H]O[H].[H+]>>[H]C(C(C)=O)=C([H])C1=CC=C(O)C=C1.O=C=O.O=C=O.CC(C)(COP(=O)([O-])OP(=O)([O-])OC[C@H]1O[C@@H](N2C=NC3=C2N=CN=C3N)[C@H](O)[C@@H]1OP(=O)([O-])[O-])[C@@H](O)C(=O)NCCC(=O)NCCS.CC(C)(COP(=O)([O-])OP(=O)([O-])OC[C@H]1O[C@@H](N2C=NC3=C2N=CN=C3N)[C@H](O)[C@@H]1OP(=O)([O-])[O-])[C@@H](O)C(=O)NCCC(=O)NCCS
Status: approved, chemically balanced.

Enzymes curated in Swiss-Prot (2 proteins, 2 organisms):
- Rheum palmatum (Chinese rhubarb): BAS (Q94FV7; experimental; PMID:11389739, PMID:17383877)
- Rubus idaeus (Raspberry): PKS4 (B0LDU5; experimental; PMID:12226219, PMID:18068110)

Literature: PMID:20080733, PMID:12226219

Enzyme classification: EC 2.3.1.212, benzalacetone synthase
Cross-references: MetaCyc RXN-8458; KEGG R10234
Rhea entry RHEA:34483.
